L-glutamate degradation via mesaconate pathway in Yersinia enterocolitica serotype O:8 / biotype 1B (strain NCTC 13174 / 8081)

Class: Amino-acid degradation

Sub-pathway: acetate and pyruvate from L-glutamate
Step 1 of 4: Glutamate mutase epsilon subunit, gene glmE (YE4042), UniProt A1JSN7, EC 5.4.99.1
  (2S,3S)-3-methyl-L-aspartate = L-glutamate [RHEA:12857]
  Cofactors: adenosylcob(III)alamin
  Evidence for the pathway: by sequence model
Step 1 of 4: Glutamate mutase sigma subunit, gene glmS (YE4040), UniProt A1JSN5, EC 5.4.99.1
  (2S,3S)-3-methyl-L-aspartate = L-glutamate [RHEA:12857]
  Cofactors: adenosylcob(III)alamin
  Function: Catalyzes the carbon skeleton rearrangement of L-glutamate to L-threo-3-methylaspartate ((2S,3S)-3-methylaspartate).
  Evidence for the pathway: by sequence model
